TRANSLATIONAL IMPLICATIONS OF ENDOTHELIAL CELL DYSFUNCTION IN ASSOCIATION WITH CHRONIC ALLOGRAFT REJECTION
TRANSLATIONAL IMPLICATIONS OF ENDOTHELIAL CELL DYSFUNCTION IN ASSOCIATION WITH CHRONIC ALLOGRAFT REJECTION. Sarah Bruneau, et al. Pediatr Nephrol. ;31(1):41-51. PMC4619184, F2

Upon binding to graft microvascular endothelial cells (EC), leukocytes, inflammatory cytokines, growth factors (incl. VEGF, ) and alloantibodies activate PI3K/Akt/mTOR-mediated signals. Assembly of mTORC2 complex results in the phosphorylation and activation of the Akt kinase, that in turn activates mTORC1 and its substrates 4EBP1 and S6K1. Collectively, these signals result in EC activation, migration and proliferation. In addition, Akt-mediated signals enhance the activity of ERK1/2, which also promotes EC activation. The endogenous protein DEPTOR inhibits mTORC1 and ERK1/2, as well as STAT-1 signaling in EC, highlighting its major function as a cell-intrinsic regulatory of EC activation responses. Several miRNAs have been found to control the activity of the mTOR pathway as well as endothelial cell activation. Notably, endothelial specific miR-126 functions to inactivate both PI3K/Akt- and ERK1/2-mediated signals and thus maintain EC quiescence.
